BioQ regulon
Rhodococcus opacus B4, RegPrecise 3

Biological process: Biotin biosynthesis
Effector: Biotin
Regulator family: TetR
Regulator locus tag: ROP_07710
Regulog: BioQ - Nocardiaceae
Regulator type: Transcription factor
Regulation mode: repressor
Size: 14 genes in 6 operons
Method: comparative genomics reconstruction; positions are relative to the first gene's start codon

Regulated operons:
Operon bioQ
  Sites: ATTGAACACCGTACAAG at -99 (score 5.5); GTTGAACGGTGTTCACG at -83 (score 5.8)
  bioQ (ROP_07710): Biotin repressor, TetR family
Operon bioA
  Site: CTTGAACGGTGTTCAAC at -41 (score 6.1)
  bioA (ROP_07830): Adenosylmethionine-8-amino-7-oxononanoate aminotransferase (EC 2.6.1.62)
Operon bioY-yhfT-yhfS-bioM-bioN-yhfT
  Site: CTTGAACGTCGTTCAAG at -38 (score 5.7)
  bioY (ROP_53000): Substrate-specific component BioY of biotin ECF transporter
  yhfT (ROP_53010): Long-chain-fatty-acid--CoA ligase (EC 6.2.1.3)
  yhfS (ROP_53020): acetyl-CoA acetyltransferase
  bioM (ROP_53030): ATPase component BioM of energizing module of biotin ECF transporter
  bioN (ROP_53040): Transmembrane component BioN of energizing module of biotin ECF transporter
  yhfT (ROP_53050): Long-chain-fatty-acid--CoA ligase (EC 6.2.1.3)
Operon bioY-yhfT-yhfS
  Site: CTTGAACGTCGTTCAAG at -38 (score 5.7)
  bioY (ROP_52960): Substrate-specific component BioY of biotin ECF transporter
  yhfT (ROP_52970): Long-chain-fatty-acid--CoA ligase (EC 6.2.1.3)
  yhfS (ROP_52980): acetyl-CoA acetyltransferase
Operon bioB
  Sites: CGTGAACACCGTTCAAC at -88 (score 5.9); CTTGTACGGTGTTCAAT at -72 (score 5.1)
  bioB (ROP_07700): Biotin synthase (EC 2.8.1.6)
Operon bioF-bioD
  Site: GTTGAACACCGTTCAAG at -24 (score 6.1)
  bioF (ROP_07820): 8-amino-7-oxononanoate synthase (EC 2.3.1.47)
  bioD (ROP_07810): Dethiobiotin synthetase (EC 6.3.3.3)
